Psittacosis
KEGG disease H00350
Also called: Parrot fever
Category: Bacterial infectious disease

Psittacosis, also known as parrot disease, is an infectious disease caused by Chlamydophila psittaci, a gram-negative intracellular bacterium that is usually transmitted to humans from birds. Symptoms typically include high fevers, headache, myalgias, and a nonproductive cough. Although pneumonia is the most common manifestation, all organ systems can be involved.

Pathogens:
* Chlamydia psittaci
* Working with domestic poultry

Drugs:
* Tetracycline hydrochloride
* Doxycycline
* Doxycycline hyclate
* Doxycycline calcium
* Minocycline hydrochloride
* Demeclocycline hydrochloride

Classification:
* Human diseases in ICD-11 classification > 01 Certain infectious or parasitic diseases > Other bacterial diseases > Other diseases due to chlamydiae > 1C22  Infections due to Chlamydia psittaci
* Genome-based classification of infectious diseases > Bacterial infections > Infections caused by chlamydia
* Infectious diseases by law in Japan [br08406.html]
* Specified pathogens by law in Japan [br08416.html]

Cross-references:
* ICD-11: 1C22
* MeSH: D009956
* MedlinePlus: 000088

References:
* Rohde G et al. Chlamydial zoonoses. Dtsch Arztebl Int 107:174-80 (2010) doi:10.3238/arztebl.2010.0174
* Beeckman DS and Vanrompay DC. Zoonotic Chlamydophila psittaci infections from a clinical perspective. Clin Microbiol Infect 15:11-7 (2009) doi:10.1111/j.1469-0691.2008.02669.x
